Organism: Homo sapiens
Category: Metabolite Pathway / Metabolic

Summary:
Vanillic acid is a phenolic acid found in some forms of vanilla and many other plant extracts. It is a flavouring and scent agent that produces a pleasant, creamy odour. It is the intermediate product in the two-step bioconversion of ferulic acid to vanillin (J Biotechnol 1996;50(2-3):107-13). Vanillic acid, which is a chlorogenic acid, is an oxidized form of vanillin. It is also an intermediate in the production of vanillin from ferulic acid. Vanillic acid is a metabolic byproduct of caffeic acid and is often found in the urine of humans who have consumed coffee, chocolate, tea, and vanilla-flavoured confectionary. Vanillic acid selectively and specifically inhibits 5'nucleotidase activity. Vanillic acid is a microbial metabolite found in Amycolatopsis, Delftia, and Pseudomonas. Vanillin is toxic to the cells and hence it is subject to catabolism caused by the oxidative activity of this protein. This is undesired from the production point of view of this important compound. The deletion mutant of this protein can be used in production of natural vanillin by microbial fermentation from ferulic acid at final concentrations and molar yields on an industrial scale. The enzyme vanillin dehydrogenase in Amycolatopsis species catalyzes NAD+-dependent oxidation of vanillin to vanillate. Oxidates also other aromatic aldehydes including benzaldehyde, coniferyl aldehyde and cinnamaldehyde, but has a preference for vanillin. Vanillin is produced via the breakdown of phenylalanine.

Compounds and other labels in the diagram:
Hydrogen; NAD; NADH; Vanillic acid; Vanillin; Water

References:
PMID 26317986, PMID 34986597, PMID 23064333, PMID 24941968, PMID 11152072, PMID 10543794, PMID 11728709, PMID 34755880

Pathway: Metabolism and Physiological Effects of Vanillic Acid (SMP0126881)